EC 3.1.4.4: phospholipase D (BRENDA) (part 3 of 23)

Protein (continued):
- PLD (Q7Y0G7) (drought tolerant lines Tifton 8 and A13, moderate line Georgia green and drought sensitive line PI 196754); Arachis hypogaea [Guo 2006]
- pld (Q8KRU5); Streptomyces chromofuscus [Tao 2017]
- pld (Q8KRU5) (ATCC type strain); Streptomyces chromofuscus [Yang 2003]
- pld-1 (G5EDU3); Caenorhabditis elegans [Park 2018]
- PLD1 (O04865) (cow pea); Vigna unguiculata [Pappan 1999]
- PLD1 (O82549); Brassica oleracea [Damnjanovic 2013]
- PLD1 (O82549), PLD2 (P55939); Brassica oleracea var. capitata [Dippe 2009a]
- Pld1 (P70496), Pld2 (P70498); Rattus norvegicus [Nagasaki 2008]
- PLD1 (P93400) (tabacco); Nicotiana tabacum [Pappan 1999]
- PLD1 (Q13393); Homo sapiens [Stuckey 1999, di Fulvio 2005, Damnjanovic 2013]
- PLD1 (Q13393) (PLD1 (Q13393): isozyme PLD1); Homo sapiens [Kurz 2004a]
- PLD1 (Q13393) (isoform PLD2; PLD1 (Q13393): isoform PLD1); Homo sapiens [Lehman 2006]
- PLD1 (Q13393), FPR1 (Q14939) (PLD1 (Q13393): isoform PLD1; FPR1 (Q14939): isoform PLD2); Homo sapiens [Panda 2018]
- PLD2 (O14939) (isoform D2); Homo sapiens [Yamada 2006]
- PLD2 (O14939) (isozymes PLD1 and PLD2, PLD2 has three splice variants, PLD2a, 2b, and 2c); Homo sapiens [Fang 2010]
- PLD2 (O14939), PLD1 (Q13393); Homo sapiens [Ahn 2006, Gemeinhardt 2008, Lewis 2009, Lavieri 2009, Sethu 2008, Chae 2008, Vorland 2008a, Vorland 2008b]
- PLD2 (O14939), PLD1 (Q13393) (PLD2 (O14939): PLD2; isozyme PLD2; PLD1 (Q13393): PLD1; isozyme PLD1); Homo sapiens [Raghu 2009, Brandenburg 2009]
- PLD2 (O14939), PLD1 (Q13393) (PLD2 (O14939): PLD2; isozyme PLD2alpha; PLD1 (Q13393): PLD1; isozymes PLD1beta and PLD2alpha); Homo sapiens [Wright 2008]
- PLD2 (P55939) (isoform PLDalpha2); Brassica oleracea [Stumpe 2007]
- Pld2 (P97813), Pld1 (Q9Z280) (Pld2 (P97813): isoform PLD2; Pld1 (Q9Z280): isoform PLD1); Mus musculus [Kim 2007]
- PLD2 (Q8VWE9), PLD1 (Q8W1B2); Papaver somniferum [Dippe 2009a]
- PLD2 (Q8VWE9), PLD1 (Q8W1B2) (PLD2 (Q8VWE9): L. Vajovecky; PLD1 (Q8W1B2): L. Vajovecky); Papaver somniferum [Lerchner 2005]
- PLDa (D2E4A5) (isozyme PLDalpha, gene PLD); Jatropha curcas [Liu 2010]
- pldA (Q54UK0), pldB (Q54WR4), pldC (Q54Z25) (pldA (Q54UK0): isozyme PLDA; three isozymes PLDA, PLDB, and PDLC, encoded by genes plda, pldb, and pldc; pldB (Q54WR4): isozyme PLDB; three isozymes PLDA, PLDB, and PDLC, encoded by genes plda, pldb, and pldc; pldC (Q54Z25): isozyme PLDC; three isozymes PLDA, PLDB, and PDLC, encoded by genes plda, pldb, and pldc); Dictyostelium discoideum [Raghu 2009]
- PLDALPHA1 (Q38882); Arabidopsis thaliana [Bargmann 2009a, Novak 2018]
- PLDALPHA1 (Q38882), PLDALPHA4 (Q9C888); Arabidopsis thaliana [Hong 2008a]
- PLDALPHA1 (Q38882), PLDDELTA (Q9C5Y0); Arabidopsis thaliana [Bargmann 2009b]
- PLDBETA1 (P93733), PLDALPHA1 (Q38882) (PLDBETA1 (P93733): isoform PLDbeta1; PLDALPHA1 (Q38882): isoform PLDalpha1); Arabidopsis thaliana [Rahier 2016]
- PLDDELTA (Q9C5Y0) (isozyme PLDdelta); Arabidopsis thaliana [Wang 2001b]
- PLDGAMMA2 (Q9T051), PLDGAMMA1 (Q9T053) (PLDGAMMA2 (Q9T051): isoform PLDgamma2; PLDGAMMA1 (Q9T053): isoform PLDgamma1); Arabidopsis thaliana [Qin 2006]
- PLDZETA1 (Q9LRZ5) (isozyme PLDzeta1, comparison to other isozymes); Arabidopsis thaliana [Qin 2002]
- PLPZETA2 (Q9M9W8) (isoform PLDzeta2); Arabidopsis thaliana [Yamaryo 2008]
- Q53728; Streptomyces antibioticus [Masayama 2008, Damnjanovic 2013, Damnjanovic 2012, Damnjanovic 2016]
- Q53728 (gene pld); Streptomyces antibioticus [Damnjanovic 2014]
- SPO14 (P36126); Saccharomyces cerevisiae, Saccharomyces cerevisiae ATCC 204508 [Damnjanovic 2013]

Reaction and mechanism:
- a phosphatidylcholine + H2O = choline + a phosphatidate (acts also on other phosphatidyl esters); Brassica oleracea [Yang 1969]
- a phosphatidylcholine + H2O = choline + a phosphatidate (catalytic mechanism, PLD uses a ping-pong type of reaction through the formation of a covalent phosphatidyl-enzyme intermediate, structure-function relationship, and substrate recognition and specificity, overview); Streptomyces cinnamoneus, Streptomyces antibioticus, Streptomyces halstedii, Streptomyces septatus, Streptomyces sp. [Uesugi 2009]
- a phosphatidylcholine + H2O = choline + a phosphatidate (catalytic mechanisms of PLD isozymes, overview); Homo sapiens [Brandenburg 2014]
- a phosphatidylcholine + H2O = choline + a phosphatidate (general reaction mechanism through an SN2-type associative pathway for phospholipase D-catalyzed hydrolysis of phospholipids, the formation of the phosphohistidine intermediate involves the conserved histidine 167 of the N-terminal HKD domain, overview); Streptomyces sp. PMF [Morasso 2009]
- a phosphatidylcholine + H2O = choline + a phosphatidate (mechanism); Mammalia, Arabidopsis thaliana, Streptomyces sp. [Exton 2000, Zheng 2002, Ichikawa 2004]
- a phosphatidylcholine + H2O = choline + a phosphatidate (mechanism, structural requirements of substrate); Streptomyces sp. [Bossi 2001]
- a phosphatidylcholine + H2O = choline + a phosphatidate (mode of substrate binding, the catalysis proceeds via two-step reaction with the formation of phosphatidyl-enzyme intermediate. Both of the two catalytic His residues are critical in the reaction course, where one acts as a nucleophile, while the other functions as a general acid/base, reaction cycle overview); Streptomyces chromofuscus, Streptomyces antibioticus [Damnjanovic 2013]
- a phosphatidylcholine + H2O = choline + a phosphatidate (the catalysis proceeds via two-step reaction with the formation of phosphatidyl-enzyme intermediate. Both of the two catalytic His residues are critical in the reaction course, where one acts as a nucleophile, while the other functions as a general acid/base, reaction cycle overview); Actinomadura sp., Streptomyces cinnamoneus, Homo sapiens, Brassica oleracea, Saccharomyces cerevisiae [Damnjanovic 2013]

Natural substrates and products:
- 5-[4-acridin-[9-ylamino]phenyl]-5-methyl-3-methylenedihydrofuran-2-one inhibits the formyl-Met-Leu-Phe-stimulated phospholipase D activity, mainly through the blockade of RhoA activation and degranulation; Rattus norvegicus [Kuan 2005]
- Munc-18-1 is a potent negative regulator of basal PLD activity. EGF stimulation abolishes this interaction; Homo sapiens, Rattus norvegicus [Lee 2004]
- NF-kappaB and transcription factor Sp1 are essential transcriptional factors linking PLD to MMP-2 upregulation; Homo sapiens [Park 2009]
- PLD activity is constitutive during pollen tube growth. Hypoosmotic stress stimulates PLD activity, hyperosmotic stress attenuates PLD activity; Nicotiana tabacum [Zonia 2004]
- PLD also performs transphosphatidylation using 1-butanol as phosphatidyl acceptor; Mus musculus [Yoon 2009]
- PLD also performs transphosphatidylation using 1-butanol as phosphatidyl acceptor, the transphosphatidylation reaction is an index of PLD activity in intact cells; Bos taurus [Steinhour 2008]
- PLD catalyzes the hydrolysis of phospholipids resulting in the generation of phosphatidic acid and the release of the polar head group. The enzyme also catalyzes a transphosphatidylation reaction, in which the aliphatic chain of the primary alcohol is transferred to the phosphatidyl moiety of the phosphatidic acid product; Rattus norvegicus [Brandenburg 2008]
- PLD is activated by H2O2. The activation by H2O2 enhances phytoalexin biosynthesis in rice cells; Oryza sativa [Yamaguchi 2004]
- PLD is actived by the chemotactic peptide N-formyl-methionyl-leucyl-phenylalanine. PLD2, but not PLD1, contributes to PLD activity mediated by N-formyl-methionyl-leucyl-phenylalanine. Extracellular signal-regulated kinase/PLD2 pathway contributes to N-formyl-methionyl-leucyl-phenylalanine-mediated oxidant production; Homo sapiens [Paruch 2006]
- PLD isozymes are cleaved by caspase 3, cleavage site determination, isozyme PLD2alpha contains two consensus motifs for caspase 3 cleavage, DXXD or D/E, D/E, X, D, located in the loop region at DDVD545S between the PLD domains, mutational analysis, overview; Homo sapiens [Wright 2008]
- PLD isozymes are cleaved by caspase 3, cleavage site determination, isozymes PLD1beta and PLD2alpha contain each two consensus motifs for caspase 3 cleavage, DXXD or D/E, D/E, X, D, located in the loop region at DDVD545S and DFID631R between the PLD domains, respectively, mutational analysis, overview; Homo sapiens [Wright 2008]
- PLD might be implicated in core protein-induced transformation; Mus musculus [Kim 2004b]
- PLD performs two different reactions: a hydrolytic reaction and a transphosphatidylation reaction, 1-butanol serves as acceptor in the transphosphatidylation reaction, while 2-butanol does not. PLD-catalysed PtdOH formation may be necessary for EGF-induced macropinocytosis; Rattus norvegicus [Haga 2009]
- PLD performs two different reactions: a hydrolytic reaction and a transphosphatidylation reaction, the latter with a primary alcohol, both pathway share a common intermediate, mechanism, overview; Actinobacteria [Nakazawa 2009]
- PLD product phosphatidic acid acts as a membrane anchor of Rac1. The C-terminal polybasic motif of Rac1 is responsible for direct interaction with phosphatidic acid. It is shown that phosphatidic acid induces dissociation of Rho-guanine nucleotide dissociation inhibitor from Rac1 and that phosphatidic acid-mediated Rac1 localization is important for integrin-mediated lamellipodia formation, cell spreading, and migration; Homo sapiens [Chae 2008]
- PLD product phosphatidic acid acts as a membrane anchor of Rac1. The C-terminal polybasic motif of Rac1 is responsible for direct interaction with phosphatidic acid. Phosphatidic acid induces dissociation of Rho-guanine nucleotide dissociation inhibitor from Rac1 and that phosphatidic acid-mediated Rac1 localization is important for integrin-mediated lamellipodia formation, cell spreading, and migration; Homo sapiens [Chae 2008]
- PLD1 is a signaling node, in which integration of convergent signals occurs within discrete locales of the cellular membrane; Rattus norvegicus [Henage 2006]
- PLD1 is required for normal organization of the actin cytoskeleton and for cell motility. PLD1 is a critical factor in the organization of the actin-based cytoskeleton, with regard to cell adhesion and migration; Homo sapiens [Kim 2006b]
- PLD1 mediates the reactive oxygen species-induced increase in diacylglycerol, which facilitates PKD1 localization to the mitochondria and its activation. Diacylglycerol, to which PKD1 is recruited, is formed downstream of phospholipase D1 and is required for PKD1 localization in the mitochondria and well as activation under oxidative stress, overview. Role for PLD1-induced DAG as a competent second messenger at the mitochondria that relays ROS to PKD1-mediated mitochondria-to-nucleus signaling; Homo sapiens [Cowell 2009]
- PLD1 plays a role in the induction of gene expression of Cox-2 and IL-8; Homo sapiens [Grab 2004]
- PLD2 is regulated by phosphorylation-dephosphorylation, detailed overview; Mus musculus [Henkels 2010]
- PLD2 may be involved in early developmental processes of some neuronal progenitors; Rattus norvegicus [Choi 2004]
- PLDalpha1 interacts with the Galpha1 subunit of the heterotrimeric G protein to inhibit stomatal opening; Arabidopsis thaliana [Hong 2008b]
- Peanut PLD may be involved in drought sensitivity and tolerance responses. PLD gene expression is induced faster by drought stress in the drought-sensitive lines than in the drought tolerant lines. Cultivated peanut has multiple copies (3 to 5 copies) of the PLD gene; Arachis hypogaea [Guo 2006]
- PldA contributes to the ability of Pseudomonas aeruginosa PAO1 to persist in a chronic pulmonary infection model in rats; Pseudomonas aeruginosa [Wilderman 2001]
- ability of PLD-generated phosphatidic acid to control actin polymerization and the reciprocal ability of actin to specifically modulate PIP2-dependent PLD, PLDbeta, activity through direct interaction; Nicotiana tabacum [Pleskot 2010]
- activation of phospholipase D by 8-Br-cAMP occurs through a pathway involving Src, Ras, and ERK in human endometrial stromal cells; Homo sapiens [Yoon 2005]
- alpha-adrenoreceptor activation increases phospholipase D activity; Rattus norvegicus [Weismüller 2004]
- constitutive cation channel activity in ear artery myocytes is mediated by diacylglycerol which is generated by phosphatidylcholine-phospholipase D via phosphatidic acid which represents a novel activation pathway of cation channels in vascular myocytes; Oryctolagus cuniculus [Albert 2005]
- crosstalk between protein kinase A and C regulates phospholipase D and F-actin formation during sperm capacitation; Bos taurus [Cohen 2004]
- dependency of activation of protein kinase D on phospholipase D, phospholipase D could be a key molecule that links Rho/protein kinase C signaling to diacylglycerol for protein kinase D activation; Rattus norvegicus [Kam 2004a]
- down-regulation of melanogenesis is mediated by phospholipase D2 but not by phospholipase D1 through turbiquitin proteasome-mediated degradation of tyrosinase. PLD2 may play an important role in regulating pigmentation in vivo; Mus musculus [Kageyama 2004]
- effects of active and inactive phospholipase D2 on signal transduction, adhesion, migration, invasion, and metastasis in EL4 lymphoma cells, overview; Homo sapiens [Knoepp 2008]
- endocytotic trafficking of my-opioid receptor MOR1, delta-opioid receptor DOR and cannabinoid receptor isoform CB1 are mediated by an isoform PLD2 dependent pathway; Homo sapiens [Koch 2006]
- enzyme augments gonococcus invasion of cervical epithelia by interacting with Akt kinase in a hosphatidylinositol-(3,4,5)-trisphosphate-independent manner, resulting in subversion of normal cervical cell signaling; Neisseria gonorrhoeae [Edwards 2006]
- enzyme evokes inflammatory reactions following injections into rabbit skin. Enzyme has a small hemolytic effect; Loxosceles intermedia [Ribeiro 2007]
- enzyme evokes inflammatory reactions following injections into rabbit skin. Treatment of Madin-Darby canine kidney cells results in appearance of cytoplasmic vacuolization, altered cellular spreading and cell-cell adhesion. Enzyme causes a high degree of hemolysis; Loxosceles intermedia [Ribeiro 2007]
- enzyme is activated downstream of ERK1/2 kinases upon chemokine receptor CCR5 activation and plays a major role in promoting HIV-1 LTR transactivation and virus replication; Homo sapiens [Paruch 2007]
- enzyme is required for cellularization, i.e. A form of cytokinesis in which polarized membrane extension proceeds in part through incorporation of new membrane via fusion of apically-translocated Golgi-derived vesicles. Loss of enzyme activity frequently leads to early embryonic developmental arrest; Drosophila melanogaster [LaLonde 2006]
- enzyme isoform PLD1 and PLD2 are closely related with Bcl-2 expression together with phospholipase A2, but not with phosphatidic acid phosphohydrolase, during taxotere-induced apoptosis in SNU 484 cells; Homo sapiens [Cho 2007]
- enzyme shows dermonbecrotic properties. Enzyme causes massive inflammatory response in rabbit skin dermis, evokes platelet aggregation, increases vascular permeability, causes edema and death in mice; Loxosceles intermedia [Appel 2008]
- essential role for phospholipase D in activation of protein kinase C and degranulation in mast cells. Production of phosphatidic acid by PLD facilitates activation of protein kinase C and, in turn, degranulation, although additional PLD-dependent processes appear to be critical for antigen-mediated degranulation; Mus musculus [Peng 2005]
- expression of LePLDbeta1 is increased upon treatment with xylanase. Possible involvement of LePLDbeta1 in plant defense response; Solanum lycopersicum [BBargmann 2006]
- hydrolysis of phosphatidylcholine by enzyme isoforms PLDzeta1 and PLDzeta2 during phosphorus starvation contributes to the supply of inorganic phosphorus for cell metabolism and diacylglycerol moieties for galactolipid synthesis; Arabidopsis thaliana [Li 2006]
- increase in local membrane monomeric tubulin concentration inhibits PLD2 activity. The PLD2 regulating mechanism via tubulin exists in endogeneous muscarinic receptor possessing cells; Chlorocebus aethiops [Chae 2005]

References:
[Yang 1969] Yang, S.F. Phospholipase D from savoy cabbage (1969), Methods Enzymol., 14, 208-210.
[Stuckey 1999] Stuckey, J.A.; Dixon, J.E. Crystal structure of a phospholipase D family member (1999), Nat. Struct. Biol., 6, 278-284.
[Pappan 1999] Pappan, K.; Wang, X. Molecular and biochemical properties and physiological roles of plant phospholipase D (1999), Biochim. Biophys. Acta, 1439, 151-166.
[Exton 2000] Exton, J.H. Phospholipase D (2000), Ann. N. Y. Acad. Sci., 905, 61-68.
[Zheng 2002] Zheng, L.; Shan, J.; Krishnamoorthi, R.; Wang, X. Activation of plant phospholipase Dbeta by phosphatidylinositol 4,5-bisphosphate: Characterization of binding site and mode of action (2002), Biochemistry, 41, 4546-4553.
[Bossi 2001] Bossi, L.; D'Arrigo, P.; Pedrocchi-Fantoni, G.; Mele, A.; Servi, S.; Leiros, I. The substrate requirements of phospholipase D (2001), J. Mol. Catal. B, 11, 433-438.
[Kurz 2004a] Kurz, T.; Kemken, D.; Mier, K.; Weber, I.; Richardt, G. Human cardiac phospholipase D activity is tightly controlled by phosphatidylinositol 4,5-bisphosphate (2004), J. Mol. Cell. Cardiol., 36, 225-232.
[Ichikawa 2004] Ichikawa, S.; Walde, P. Phospholipase D-mediated aggregation, fusion, and precipitation of phospholipid vesicles (2004), Langmuir, 20, 941-949.
[Wang 2001b] Wang, C.; Wang, X. A novel phospholipase D of Arabidopsis that is activated by oleic acid and associated with the plasma membrane (2001), Plant Physiol., 127, 1102-1112.
[Qin 2002] Qin, C.; Wang, X. The Arabidopsis phospholipase D family. Characterization of a calcium-independent and phosphatidylcholine-selective PLD zeta 1 with distinct regulatory domains (2002), Plant Physiol., 128, 1057-1068.
[Yang 2003] Yang, H.; Roberts, M.F. Phosphohydrolase and transphosphatidylation reactions of two Streptomyces phospholipase D enzymes: Covalent versus noncovalent catalysis (2003), Protein Sci., 12, 2087-2098.
[Wilderman 2001] Wilderman, P.J.; Vasil, A.I.; Johnson, Z.; Vasil, M.L. Genetic and biochemical analyses of a eukaryotic-like phospholipase D of Pseudomonas aeruginosa suggest horizontal acquisition and a role for persistence in a chronic pulmonary infection model (2001), Mol. Microbiol., 39, 291-303.
[Kam 2004a] Kam, Y.; Exton, J.H. Role of phospholipase D in the activation of protein kinase D by lysophosphatidic acid (2004), Biochem. Biophys. Res. Commun., 315, 139-143.
[Kuan 2005] Kuan, Y.H.; Lin, R.H.; Tsao, L.T.; Chen, Y.L.; Tzeng, C.C.; Wang, J.P. Inhibition of phospholipase D activation by CYL-26z in formyl peptide-stimulated neutrophils involves the blockade of RhoA activation (2005), Biochem. Pharmacol., 70, 901-910.
[Grab 2004] Grab, L.T.; Kearns, M.W.; Morris, A.J.; Daniel, L.W. Differential role for phospholipase D1 and phospholipase D2 in 12-O-tetradecanoyl-13-phorbol acetate-stimulated MAPK activation, Cox-2 and IL-8 expression (2004), Biochim. Biophys. Acta, 1636, 29-39.
[Lerchner 2005] Lerchner, A.; Mansfeld, J.; Schaeffner, I.; Schoeps, R.; Beer, H.K.; Ulbrich-Hofmann, R. Two highly homologous phospholipase D isoenzymes from Papaver somniferum L. with different transphosphatidylation potential (2005), Biochim. Biophys. Acta, 1737, 94-101.
[Cohen 2004] Cohen, G.; Rubinstein, S.; Gur, Y.; Breitbart, H. Crosstalk between protein kinase A and C regulates phospholipase D and F-actin formation during sperm capacitation (2004), Dev. Biol., 267, 230-241.
[Kim 2004b] Kim, J.; Choi, B.H.; Jang, K.L.; Min do, S. Phospholipase D activity is elevated in hepatitis C virus core protein-transformed NIH3T3 mouse fibroblast cells (2004), Exp. Mol. Med., 36, 454-460.
[Ahn 2006] Ahn, B.H.; Min, G.; Bae, Y.S.; Min do, S. Phospholipase D is activated and phosphorylated by casein kinase-II in human U87 astroglioma cells (2006), Exp. Mol. Med., 38, 55-62.
[Paruch 2006] Paruch, S.; El-Benna, J.; Djerdjouri, B.; Marullo, S.; Perianin, A. A role of p44/42 mitogen-activated protein kinases in formyl-peptide receptor-mediated phospholipase D activity and oxidant production (2006), FASEB J., 20, 142-144.
[Yoon 2005] Yoon, M.S.; Koo, J.B.; Hwang, J.H.; Lee, K.S.; Han, J.S. Activation of phospholipase D by 8-Br-cAMP occurs thrpugh novel pathway involving Src, Ras, and ERK in human endometrial stromal cells (2005), FEBS Lett., 579, 5635-5642.
[Lee 2004] Lee, H.Y.; Park, J.B.; Jang, I.H.; Chae, Y.C.; Kim, J.H.; Kim, I.S.; Suh, P.G.; Ryu, S.H. Munc-18-1 inhibits phospholipase D activity by direct interaction in an epidermal growth factor-reversible manner (2004), J. Biol. Chem., 279, 16339-16348.
[Kageyama 2004] Kageyama, A.; Oka, M.; Okada, T.; Nakamura, S.i.; Ueyama, T.; Saito, N.; Hearing, V.J.; Ichihashi, M.; Nishigori, C. Down-regulation of melanogenesis by phospholipase D2 through ubiquitin proteasome-mediated degradation of tyrosinase (2004), J. Biol. Chem., 279, 27774-27780.
[Chae 2005] Chae, Y.C.; Lee, S.; Lee, H.Y.; Heo, K.; Kim, J.H.; Suh, P.G.; Ryu, S.H. Inhibition of muscarinic receptor-linked phospholipase D activation by association with tubulin (2005), J. Biol. Chem., 280, 3723-3730.
[Kim 2006b] Kim, J.H.; Kim, H.W.; Jeon, H.; Suh, P.G.; Ryu, S.H. Phospholipase D1 regulates cell migration in a lipase activity-independent manner (2006), J. Biol. Chem., 281, 15747-15756.
[Henage 2006] Henage, L.G.; Exton, J.H.; Brown, H.A. Kinetic analysis of a mammalian phospholipase D: Allosteric modulation by monomeric GTPases, protein kinase C, and polyphosphoinositides (2006), J. Biol. Chem., 281, 3408-3417.
[Peng 2005] Peng, Z.; Beaven, M.A. An essential role for phospholipase D in the activation of protein kinase C and degranulation in mast cells (2005), J. Immunol., 174, 5201-5208.
[di Fulvio 2005] di Fulvio, M.; Gomez-Cambronero, J. Phospholipase D (PLD) gene expression in human neutrophils and HL-60 differentiation (2005), J. Leukocyte Biol., 77, 999-1007.
[Weismüller 2004] Weismüller, T.; Klein, J.; Löffelholz, K. Effects of norepinephrine and cardiotrophin-1 on phospholipase D activity and incorporation of myristic acid into phosphatidylcholine in rat heart (2004), J. Pharm. Sci., 95, 335-340.
[Albert 2005] Albert, A.P.; Piper, A.S.; Large, W.A. Role of phospholipase D and diacylglycerol in activating constitutive TRPC-like cation channels in rabbit ear artery myocytes (2005), J. Physiol., 566, 769-780.
[Choi 2004] Choi, J.S.; Park, H.J.; Jo, Y.C.; Chun, M.H.; Chung, J.W.; Kim, J.M.; Min, D.S.; Lee, M.Y. Immunohistochemical localization of phospholipase D2 in embryonic rat brain (2004), Neurosci. Lett., 357, 147-151.
[Yamaguchi 2004] Yamaguchi, T.; Tanabe, S.; Minami, E.; Shibuya, N. Activation of phospholipase D induced by hydrogen peroxide in suspension-cultured rice cells (2004), Plant Cell Physiol., 45, 1261-1270.
[BBargmann 2006] BBargmann, B.O.; Laxalt, A.M.; Riet, B.T.; Schouten, E.; van Leeuwen, W.; Dekker, H.L.; de Koster, C.G.; Haring, M.A.; Munnik, T. LePLDbeta1 activation and relocalization in suspension-cultured tomato cells treated with xylanase (2006), Plant J., 45, 358-368.
[Zonia 2004] Zonia, L.; Munnik, T. Osmotically induced cell swelling versus cell shrinking elicits specific changes in phospholipid signals in tobacco pollen tubes (2004), Plant Physiol., 134, 813-823.
[Guo 2006] Guo, B.Z.; Xu, G.; Cao, Y.G.; Holbrook, C.C.; Lynch, R.E. Identification and characterization of phospholipase D and its association with drought susceptibilities in peanut (Arachis hypogaea) (2006), Planta, 223, 512-520.
[Yamada 2006] Yamada, Y.; Banno, Y.; Yoshida, H.; Kikuchi, R.; Akao, Y.; Murate, T.; Nozawa, Y. Catalytic inactivation of human phospholipase D2 by a naturally occurring Gly901Asp mutation (2006), Arch. Med. Res., 37, 696-699.
[Qin 2006] Qin, C.; Li, M.; Qin, W.; Bahn, S.C.; Wang, C.; Wang, X. Expression and characterization of Arabidopsis phospholipase Dgamma 2 (2006), Biochim. Biophys. Acta, 1761, 1450-1458.
[Appel 2008] Appel, M.H.; da Silveira, R.B.; Chaim, O.M.; Paludo, K.S.; Silva, D.T.; Chaves, D.M.; da Silva, P.H.; Mangili, O.C.; Senff-Ribeiro, A.; Gremski, W.; Nader, H.B.; Veiga, S.S. Identification, cloning and functional characterization of a novel dermonecrotic toxin (phospholipase D) from brown spider (Loxosceles intermedia) venom (2008), Biochim. Biophys. Acta, 1780, 167-178.
[Cho 2007] Cho, J.H.; Hong, S.K.; Kim, E.Y.; Park, S.Y.; Park, C.H.; Kim, J.M.; Kwon, O.J.; Kwon, S.J.; Lee, K.S.; Han, J.S. Overexpression of phospholipase D suppresses taxotere-induced cell death in stomach cancer cells (2007), Biochim. Biophys. Acta, 1783, 912-923.
[Lehman 2006] Lehman, N.; Di Fulvio, M.; McCray, N.; Campos, I.; Tabatabaian, F.; Gomez-Cambronero, J. Phagocyte cell migration is mediated by phospholipases PLD1 and PLD2 (2006), Blood, 108, 3564-3572.
[LaLonde 2006] LaLonde, M.; Janssens, H.; Yun, S.; Crosby, J.; Redina, O.; Olive, V.; Altshuller, Y.M.; Choi, S.Y.; Du, G.; Gergen, J.P.; Frohman, M.A. A role for phospholipase D in Drosophila embryonic cellularization (2006), BMC Dev. Biol., 6, 60.
[Kim 2007] Kim, H.; Lee, J.; Kim, S.; Shin, M.K.; Min, d.o.S.; Shin, T. Differential expression of phospholipases D1 and D2 in mouse tissues (2007), Cell Biol. Int., 31, 148-155.
[Edwards 2006] Edwards, J.L.; Apicella, M.A. Neisseria gonorrhoeae PLD directly interacts with Akt kinase upon infection of primary, human, cervical epithelial cells (2006), Cell. Microbiol., 8, 1253-1271.
[Paruch 2007] Paruch, S.; Heinis, M.; Lemay, J.; Hoeffel, G.; Maranon, C.; Hosmalin, A.; Perianin, A. CCR5 signaling through phospholipase D involves p44/42 MAP-kinases and promotes HIV-1 LTR-directed gene expression (2007), FASEB J., 21, 4038-4046.
[Stumpe 2007] Stumpe, S.; Koenig, S.; Ulbrich-Hofmann, R. Insights into the structure of plant alpha-type phospholipase D (2007), FEBS J., 274, 2630-2640.
[Yamaryo 2008] Yamaryo, Y.; Dubots, E.; Albrieux, C.; Baldan, B.; Block, M.A. Phosphate availability affects the tonoplast localization of PLDzeta2, an Arabidopsis thaliana phospholipase D (2008), FEBS Lett., 582, 685-690.
[Koch 2006] Koch, T.; Wu, D.F.; Yang, L.Q.; Brandenburg, L.O.; Hoellt, V. Role of phospholipase D2 in the agonist-induced and constitutive endocytosis of G-protein coupled receptors (2006), J. Neurochem., 97, 365-372.
[Li 2006] Li, M.; Welti, R.; Wang, X. Quantitative profiling of Arabidopsis polar glycerolipids in response to phosphorus starvation. Roles of phospholipases D zeta1 and D zeta2 in phosphatidylcholine hydrolysis and digalactosyldiacylglycerol accumulation in phosphorus-starved plants (2006), Plant Physiol., 142, 750-761.
[Ribeiro 2007] Ribeiro, R.O.; Chaim, O.M.; da Silveira, R.B.; Gremski, L.H.; Sade, Y.B.; Paludo, K.S.; Senff-Ribeiro, A.; de Moura, J.; Chavez-Olortegui, C.; Gremski, W.; Nader, H.B.; Veiga, S.S. Biological and structural comparison of recombinant phospholipase D toxins from Loxosceles intermedia (brown spider) venom (2007), Toxicon, 50, 1162-1174.
[Gemeinhardt 2008] Gemeinhardt, A.; Alfalah, M.; Gueck, T.; Naim, H.; Fuhrmann, H. The influence of linoleic and linolenic acid on activity and intracellular localisation of phospholipase D in COS-1 cells (2008), Biol. Chem., 390, 253-258.
[Lewis 2009] Lewis, J.A.; Scott, S.A.; Lavieri, R.; Buck, J.R.; Selvy, P.E.; Stoops, S.L.; Armstrong, M.D.; Brown, H.A.; Lindsley, C.W. Design and synthesis of isoform-selective phospholipase D (PLD) inhibitors. Part I: Impact of alternative halogenated privileged structures for PLD1 specificity (2009), Bioorg. Med. Chem. Lett., 19, 1916-1920.
[Lavieri 2009] Lavieri, R.; Scott, S.A.; Lewis, J.A.; Selvy, P.E.; Armstrong, M.D.; Alex Brown, H.; Lindsley, C.W. Design and synthesis of isoform-selective phospholipase D (PLD) inhibitors. Part II. Identification of the 1,3,8-triazaspiro[4,5]decan-4-one privileged structure that engenders PLD2 selectivity (2009), Bioorg. Med. Chem. Lett., 19, 2240-2243.
[Nagasaki 2008] Nagasaki, A.; Inotsume, K.; Kanada, M.; Uyeda, T.Q. Phospholipase D is essential for keratocyte-like migration of NBT-II cells (2008), Cell Struct. Funct., 33, 27-33.
[Masayama 2008] Masayama, A.; Takahashi, T.; Tsukada, K.; Nishikawa, S.; Takahashi, R.; Adachi, M.; Koga, K.; Suzuki, A.; Yamane, T.; Nakano, H.; Iwasaki, Y. Streptomyces phospholipase D mutants with altered substrate specificity capable of phosphatidylinositol synthesis (2008), ChemBioChem, 9, 974-981.
[Sethu 2008] Sethu, S.; Mendez-Corao, G.; Melendez, A.J. Phospholipase D1 plays a key role in TNF-alpha signaling (2008), J. Immunol., 180, 6027-6034.
[Chae 2008] Chae, Y.C.; Kim, J.H.; Kim, K.L.; Kim, H.W.; Lee, H.Y.; Heo, W.D.; Meyer, T.; Suh, P.G.; Ryu, S.H. Phospholipase D activity regulates integrin-mediated cell spreading and migration by inducing GTP-Rac translocation to the plasma membrane (2008), Mol. Biol. Cell, 19, 3111-3123.
[Dippe 2009a] Dippe, M.; Ulbrich-Hofmann, R. Substrate specificity in phospholipid transformations by plant phospholipase D isoenzymes (2009), Phytochemistry, 70, 361-365.
[Hong 2008a] Hong, Y.; Pan, X.; Welti, R.; Wang, X. Phospholipase Dalpha3 is involved in the hyperosmotic response in Arabidopsis (2008), Plant Cell, 20, 803-816.
[Bargmann 2009a] Bargmann, B.O.; Laxalt, A.M.; Riet, B.; Testerink, C.; Merquiol, E.; Mosblech, A.; Reyes, A.L.; Pieterse, C.M.; Haring, M.A.; Heilmann, I.; Bartels, D.; Munnik, T. Reassessing the role of phospholipase D in the Arabidopsis wounding response (2009), Plant Cell Environ., 32, 837-850.
[Bargmann 2009b] Bargmann, B.O.; Laxalt, A.M.; ter Riet, B.; van Schooten, B.; Merquiol, E.; Testerink, C.; Haring, M.A.; Bartels, D.; Munnik, T. Multiple PLDs required for high salinity and water deficit tolerance in plants (2009), Plant Cell Physiol., 50, 78-89.
[Vorland 2008a] Vorland, M.; Holmsen, H. Phospholipase D in human platelets: presence of isoenzymes and participation of autocrine stimulation during thrombin activation (2008), Platelets, 19, 211-224.
[Vorland 2008b] Vorland, M.; Holmsen, H. Phospholipase D activity in human platelets is inhibited by protein kinase A, involving inhibition of phospholipase D1 translocation (2008), Platelets, 19, 300-307.
[Wright 2008] Wright, M.H.; Farquhar, M.J.; Aletrari, M.O.; Ladds, G.; Hodgkin, M.N. Identification of caspase 3 motifs and critical aspartate residues in human phospholipase D1beta and phospholipase D2alpha (2008), Biochem. Biophys. Res. Commun., 369, 478-484.
[Raghu 2009] Raghu, P.; Manifava, M.; Coadwell, J.; Ktistakis, N.T. Emerging findings from studies of phospholipase D in model organisms (and a short update on phosphatidic acid effectors) (2009), Biochim. Biophys. Acta, 1791, 889-897.
[Uesugi 2009] Uesugi, Y.; Hatanaka, T. Phospholipase D mechanism using Streptomyces PLD (2009), Biochim. Biophys. Acta, 1791, 962-969.
[Park 2009] Park, M.H.; Ahn, B.H.; Hong, Y.K.; Min, D.S. Overexpression of phospholipase D enhances matrix metalloproteinase-2 expression and glioma cell invasion via protein kinase C and protein kinase A/NF-kappaB/Sp1-mediated signaling pathways (2009), Carcinogenesis, 30, 356-365.
[Morasso 2009] Morasso, C.; Bellini, T.; Monti, D.; Bassi, M.; Prosperi, D.; Riva, S. Dispersed phantom scatterer technique reveals subtle differences in substrate recognition by phospholipase D inactive mutants (2009), ChemBioChem, 10, 639-644.
[Haga 2009] Haga, Y.; Miwa, N.; Jahangeer, S.; Okada, T.; Nakamura, S. CtBP1/BARS is an activator of phospholipase D1 necessary for agonist-induced macropinocytosis (2009), EMBO J., 28, 1197-1207.
[Fang 2010] Fang, M.; Olivares-Navarrete, R.; Wieland, M.; Cochran, D.L.; Boyan, B.D.; Schwartz, Z. The role of phospholipase D in osteoblast response to titanium surface microstructure (2010), J. Biomed. Mater. Res. A, 93, 897-909.
[Cowell 2009] Cowell, C.F.; Doeppler, H.; Yan, I.K.; Hausser, A.; Umezawa, Y.; Storz, P. Mitochondrial diacylglycerol initiates protein-kinase D1-mediated ROS signaling (2009), J. Cell Sci., 122, 919-928.
[Nakazawa 2009] Nakazawa, Y.; Uchino, M.; Sagane, Y.; Sato, H.; Takano, K. Isolation and characterization of actinomycetes strains that produce phospholipase D having high transphosphatidylation activity (2009), Microbiol. Res., 164, 43-48.
[Liu 2010] Liu, B.; Yao, L.; Wang, W.; Gao, J.; Chen, F.; Wang, S.; Xu, Y.; Tang, L.; Jia, Y. Molecular cloning and characterization of phospholipase D from Jatropha curcas (2010), Mol. Biol. Rep., 37, 939-946.
[Steinhour 2008] Steinhour, E.; Sherwani, S.I.; Mazerik, J.N.; Ciapala, V.; O'Connor Butler, E.; Cruff, J.P.; Magalang, U.; Parthasarathy, S.; Sen, C.K.; Marsh, C.B.; Kuppusamy, P.; Parinandi, N.L. Redox-active antioxidant modulation of lipid signaling in vascular endothelial cells: vitamin C induces activation of phospholipase D through phospholipase A2, lipoxygenase, and cyclooxygenase (2008), Mol. Cell. Biochem., 315, 97-112.
[Henkels 2010] Henkels, K.M.; Peng, H.J.; Frondorf, K.; Gomez-Cambronero, J. A comprehensive model that explains the regulation of phospholipase D2 activity by phosphorylation-dephosphorylation (2010), Mol. Cell. Biol., 30, 2251-2263.
[Yoon 2009] Yoon, S.H.; Min, d.o..S.; Bae, Y.S. Over-expression of phospholipase D isozymes down-regulates protein kinase CKII activity via proteasome-dependent CKIIbeta degradation in NIH3T3 cells (2009), Mol. Cells, 27, 299-305.
[Brandenburg 2009] Brandenburg, L.O.; Seyferth, S.; Wruck, C.J.; Koch, T.; Rosenstiel, P.; Lucius, R.; Pufe, T. Involvement of phospholipase D 1 and 2 in the subcellular localization and activity of formyl-peptide-receptors in the human colonic cell line HT29 (2009), Mol. Membr. Biol., 26, 371-383.
[Knoepp 2008] Knoepp, S.M.; Chahal, M.S.; Xie, Y.; Zhang, Z.; Brauner, D.J.; Hallman, M.A.; Robinson, S.A.; Han, S.; Imai, M.; Tomlinson, S.; Meier, K.E. Effects of active and inactive phospholipase D2 on signal transduction, adhesion, migration, invasion, and metastasis in EL4 lymphoma cells (2008), Mol. Pharmacol., 74, 574-584.
[Hong 2008b] Hong, Y.; Zheng, S.; Wang, X. Dual functions of phospholipase Dalpha1 in plant response to drought (2008), Mol. Plant, 1, 262-269.
[Brandenburg 2008] Brandenburg, L.O.; Konrad, M.; Wruck, C.; Koch, T.; Pufe, T.; Lucius, R. Involvement of formyl-peptide-receptor-like-1 and phospholipase D in the internalization and signal transduction of amyloid beta 1-42 in glial cells (2008), Neuroscience, 156, 266-276.
[Pleskot 2010] Pleskot, R.; Potocky, M.; Pejchar, P.; Linek, J.; Bezvoda, R.; Martinec, J.; Valentova, O.; Novotna, Z.; Zarsky, V. Mutual regulation of plant phospholipase D and the actin cytoskeleton (2010), Plant J., 62, 494-507.
[Damnjanovic 2014] Damnjanovic, J.; Nakano, H.; Iwasaki, Y. Deletion of a dynamic surface loop improves stability and changes kinetic behavior of phosphatidylinositol-synthesizing Streptomyces phospholipase D (2014), Biotechnol. Bioeng., 111, 674-682.
[Damnjanovic 2013] Damnjanovic, J.; Iwasaki, Y. Phospholipase D as a catalyst: application in phospholipid synthesis, molecular structure and protein engineering (2013), J. Biosci. Bioeng., 116, 271-280.
[Brandenburg 2014] Brandenburg, L.O.; Pufe, T.; Koch, T. Role of phospholipase d in G-protein coupled receptor function (2014), Membranes, 4, 302-318.
[Damnjanovic 2012] Damnjanovic, J.; Takahashi, R.; Suzuki, A.; Nakano, H.; Iwasaki, Y. Improving thermostability of phosphatidylinositol-synthesizing Streptomyces phospholipase D (2012), Protein Eng. Des. Sel., 25, 415-424.
[Tao 2017] Tao, X.; Jia, N.; Cheng, N.; Ren, Y.; Cao, X.; Liu, M.; Wei, D.; Wang, F.Q. Design and evaluation of a phospholipase D based drug delivery strategy of novel phosphatidyl-prodrug (2017), Biomaterials, 131, 1-14 .
[Rahier 2016] Rahier, R.; Noiriel, A.; Abousalham, A. Functional characterization of the N-terminal C2 domain from Arabidopsis thaliana phospholipase Dalpha and Dbeta (2016), BioMed Res. Int., 2016, 2721719 .
[Panda 2018] Panda, A.; Thakur, R.; Krishnan, H.; Naik, A.; Shinde, D.; Raghu, P. Functional analysis of mammalian phospholipase D enzymes (2018), Biosci. Rep., 38, BSR20181690 .
[Damnjanovic 2016] Damnjanovic, J.; Kuroiwa, C.; Tanaka, H.; Ishida, K.; Nakano, H.; Iwasaki, Y. Directing positional specificity in enzymatic synthesis of bioactive 1-phosphatidylinositol by protein engineering of a phospholipase D (2016), Biotechnol. Bioeng., 113, 62-71 .
[Park 2018] Park, J.; Park, J.; Lee, J.; Kim, D.; Hahm, J.; Bae, Y. Role of phospholipase D in the lifespan of Caenorhabditis elegans (2018), Exp. Mol. Med., 50, 008 .
[Novak 2018] Novak, D.; Vadovic, P.; Ovecka, M.; Samajova, O.; Komis, G.; Colcombet, J.; Samaj, J. Gene expression pattern and protein localization of Arabidopsis phospholipase D alpha 1 revealed by advanced light-sheet and super-resolution microscopy (2018), Front. Plant Sci., 9, 371 .